Left side:
- calcidiol: CHEBI:17933; formula C27H44O2, charge 0; SMILES C=C1CC[C@H](O)C/C1=C/C=C1\CCC[C@]2(C)[C@@H]([C@H](C)CCCC(C)(C)O)CC[C@@H]12
- O2 [dioxygen]: CHEBI:15379; formula O2, charge 0; SMILES O=O
- 2 x reduced [adrenodoxin]: GENERIC:9998; reactive part [2Fe-2S](1+) (CHEBI:33738)
- 2 x H(+) [hydron]: CHEBI:15378; formula H, charge 1; SMILES [H+]
Right side:
- (23S)-23,25-dihydroxycalciol: CHEBI:47214; formula C27H44O3, charge 0; SMILES C=C1CC[C@H](O)C/C1=C/C=C1\CCC[C@]2(C)[C@@H]([C@H](C)C[C@H](O)CC(C)(C)O)CC[C@@H]12
- H2O [water]: CHEBI:15377; formula H2O, charge 0; SMILES O
- 2 x oxidized [adrenodoxin]: GENERIC:9999; reactive part [2Fe-2S](2+) (CHEBI:33737)
Reaction SMILES (left to right): [H][C@@]12CC[C@]([H])([C@H](C)CCCC(C)(C)O)[C@@]1(C)CCC/C2=C\C=C1\C[C@@H](O)CCC1=C.S1[Fe]S[Fe+]1.S1[Fe]S[Fe+]1.O=O.[H+].[H+]>>[H][C@@]12CC[C@]([H])([C@H](C)C[C@H](O)CC(C)(C)O)[C@@]1(C)CCC/C2=C\C=C1\C[C@@H](O)CCC1=C.S1[Fe+]S[Fe+]1.S1[Fe+]S[Fe+]1.[H]O[H]
Status: approved, chemically balanced.

Enzymes curated in Swiss-Prot (1 proteins, 1 organisms):
- Homo sapiens (Human): CYP24A1, 1,25-dihydroxyvitamin D(3) 24-hydroxylase, mitochondrial (Q07973; physiological direction left-to-right; experimental; PMID:11012668, PMID:24893882, PMID:8679605)

Literature: PMID:11012668, PMID:24893882, PMID:8679605

These participants make up RHEA:46616: calcidiol + 2 reduced [adrenodoxin] + O2 + 2 H(+) = (23S)-23,25-dihydroxycalciol + 2 oxidized [adrenodoxin] + H2O
Gene Ontology function: GO:0062180 25-hydroxycholecalciferol-23-hydroxylase activity
